TMPRSS3 (transmembrane protease, serine 3)
Signalling relations curated in SPIKE. Organism: Homo sapiens.

Interacts with: EEF1A1 (IP) [PMID 16169070]; RXRA (IP) [PMID 16169070]; CCR5 (Y2H) [PMID 17145710]